# NFKBIA
Organism: Homo sapiens
Identifier: P25963
Protein name: NF-kappa-B inhibitor alpha

Regulation collected from pathway and interaction resources:
- IKBKB (Inhibitor of nuclear factor kappa-B kinase subunit beta) inhibits (majority of sources) or activates NFKBIA [BEL-Large-Corpus, BioGRID, Cui2007, DIP, HINT, HPRD, HPRD-phos, InnateDB, IntAct, KEGG, Macrophage, NCI-PID, NetPath, PhosphoPoint, PhosphoSite, REACH, RLIMS-P, Reactome, SIGNOR, SPIKE, Sparser, TCRcuration, Wang, iPTMnet, phosphoELM; PMID 15217903, 15919917, 18202307, 18375836, 18539148, 18593939, 18981174, 25595906, 9891086, 14743216, 19196987, 21423167, 10085062, 10320352, 10527519, 10807933, 10889159, 11080499, 11158290, 11368781, 11527961, 12054687, 12411322, 12429743, 12486103, 12624112, 12709429, 12943667, 15125833, 15125834, 15456896, 15574499, 15856023, 16126728, 16286467, 16319058, 16365431, 16611882, 16737960, 16818647, 16888014, 17079871, 17363905, 18519641, 18723677, 19345327, 19959994, 20434986, 20449947, 21399639, 21765415, 22037600, 22904686, 22990857, 23816567, 24469399, 24611898, 24912152, 25759022, 26221961, 26740240, 26802121, 27497262, 28214532, 29650758, 29958295, 30254148, 35918322, 9346485, 9520446, 9689078, 9721103, 9751059, 9914500, 10723127, 8601309, 9214631, 16291755, 15024091, 16023083, 10398585, 10421793, 10783893, 12138192, 12403772, 16007147, 7796813, 8657102, 10195894, 10329646, 10602462, 10723801, 10880512, 11087742, 12514169, 12949498, 15145317, 15214841, 15218526, 15371334, 15836773, 16153868, 16177806, 16285893, 16493424, 16495515, 16793322, 16846590, 16965765, 16970925, 17072322, 17468758, 17561400, 17706453, 17965022, 7739562, 7862124, 7878466, 14636585, 10882136, 11356195, 11815618, 11858955, 11923072, 14751757, 15210742, 17322026, 17615396, 17693123, 18657515, 20001801, 21490922, 22579987, 22953243, 23328071, 23707515, 23970940, 24386391, 24586253, 24911653, 25082354, 25133483, 25753787, 27682876, 28086098, 28107677, 29139553, 33348917, 33375283, 33838472, 9271416, 9346241, 9632633, 21232017, 17145710, 10593898, 12791687, 15084594, 17047224, 23109003, 29145629, 9135156, 9252186, 9315679, 9346484]
- CHUK (Inhibitor of nuclear factor kappa-B kinase subunit alpha) inhibits (majority of sources) or activates NFKBIA [BEL-Large-Corpus, BioGRID, CancerCellMap, Cui2007, HINT, HPRD, InnateDB, IntAct, KEGG, Macrophage, NetPath, PhosphoPoint, PhosphoSite, REACH, RLIMS-P, Reactome, SIGNOR, SPIKE, Sparser, TCRcuration, Wang, dbPTM, iPTMnet, phosphoELM; PMID 16219905, 16493072, 17053167, 17379600, 18074035, 18501560, 9252186, 9244310, 10066434, 10074115, 10085062, 10094049, 10469655, 10527519, 10733566, 11042193, 11080499, 11095741, 11113112, 11313968, 11527961, 11809792, 11940602, 12054687, 12138192, 12190313, 12411322, 12486103, 12624112, 12637324, 12730857, 14743216, 15310755, 15389589, 15590691, 15670770, 15856023, 15922746, 16286467, 16319058, 16354686, 17363905, 17384642, 18003900, 18519641, 18922877, 19959994, 20133937, 20434986, 20449947, 20932476, 21765415, 23602409, 24270572, 29958295, 33961781, 35918322, 9346485, 9520446, 9689078, 9721103, 9751059, 9891086, 9914500, 12626540, 16023083, 16737960, 10398585, 10421793, 10723127, 10783893, 12403772, 16007147, 7796813, 8601309, 8657102, 9214631, 10195894, 10329646, 10602462, 10723801, 10880512, 11087742, 12514169, 15145317, 15371334, 15836773, 16153868, 16177806, 16493424, 16965765, 17468758, 17706453, 17965022, 7739562, 7862124, 7878466, 14636585, 10882136, 11858955, 11923072, 14751757, 15210742, 20484017, 21490922, 22953243, 23970940, 25133483, 26930276, 27682876, 28107677, 32457070, 33348917, 9346241, 9509763, 9632633, 17145710, 10593898, 15084594, 23109003, 29145629, 9135156, 9315679, 10329681]
- RELA (Transcription factor p65) inhibits NFKBIA [BioGRID, CancerCellMap, Cui2007, DIP, HINT, HPRD, InnateDB, IntAct, Lit-BM-17, MPPI, Macrophage, NetPath, REACH, SPIKE, Wang; PMID 10066434, 10085161, 11231305, 27923823, 30213788, 7628694, 7878004, 8978697, 9057089, 10581242, 11571291, 11801607, 14685242, 14743216, 9426183, 9573251, 9738011, 17003112, 17301240, 10498867, 11533489, 12419806, 12820969, 12927781, 14690596, 15024091, 15125834, 15226358, 15671248, 15722553, 15799966, 15845455, 16094386, 16209943, 16226509, 16280327, 16683270, 16951195, 17612295, 18045535, 18276832, 19020113, 21217772, 21399639, 22081069, 23563313, 23850221, 24457201, 24634218, 25609694, 26496610, 29734393, 33961781, 35271311, 8887627, 8887633, 9135156, 9405619, 9694722, 9751059, 9865693, 15657065, 8139561, 8246997, 9566883, 10329681, 1340770, 21719482, 9990853, 21988832, 11020244, 11287411, 11313474, 16105840, 19219072, 20065107, 20797629, 20980497, 22022389, 24248593, 25520503, 25759022, 26186194, 26463447, 26476452, 7739549, 8657102, 9572494, 10837071, 15145317, 15214841, 15371334, 16493424, 16846590, 16970925, 17561400, 7479848, 7479976, 7831327, 7862124, 10391945, 10969074, 14636585, 33731692, 17145710]
- RPS6KA1 (Ribosomal protein S6 kinase alpha-1) activates NFKBIA [HINT, HPRD, HPRD-phos, Macrophage, PhosphoPoint, PhosphoSite, REACH, RLIMS-P, SIGNOR, SPIKE, Sparser, iPTMnet, phosphoELM; PMID 9214631, 9261139, 9914500, 10723127, 8601309, 9721103, 10398585, 12138192, 12403772, 16007147, 7796813, 8657102, 11821415, 15073170, 16410802, 10096573, 10722693, 10754328, 10764587, 10882136, 11057907, 11266466, 11297557, 11350057, 11502888, 11706022, 11724787, 11752211, 11753679, 12060665, 12068083, 12085227, 12368228, 12419817, 12432072, 12444159, 12527907, 12759443, 14523047, 15128824, 15695387, 15843586, 15856023, 16207329, 16477006, 16619039, 16920985, 17533369, 18453612, 18718914, 18957422, 20385620, 20696840, 20932475, 20966071, 21177808, 21460857, 21700900, 21816815, 27053111, 27254276, 27528614, 28877472, 29050234, 31972002, 32416562, 33762327, 33876201, 33941613, 34030642, 34558646, 34965427, 7479976, 7739562, 7878466, 8550590, 8649784, 9252186, 9351830, 9707608, 9724653, 9734360, 9990852, 10411321, 11152962, 16189514]
- NFKB1 (Nuclear factor NF-kappa-B p105 subunit) activates NFKBIA [ACSN, BioGRID, CancerCellMap, Cui2007, DIP, HINT, HPRD, InnateDB, IntAct, KEGG, Lit-BM-17, Macrophage, NetPath, SPIKE, Wang; PMID 1829648, 8096091, 16210649, 7891711, 8631829, 10655476, 11571291, 9426183, 9738011, 14743216, 17003112, 26496610, 33961781, 35271311, 8887676, 9135156, 9865693, 9865694, 9566883, 10329681, 1340770, 21719482, 9315679, 21988832, 11020244, 11313474, 20237821, 20558726, 20980497, 25609649, 26186194, 7739549, 9572494, 10497169, 10837071, 15145317, 15214841, 15371334, 15836773, 16493424, 16513645, 16846590, 16970925, 17561400, 7479848, 7479976, 7628694, 7831327, 7862124, 7867065, 8657102, 9597130, 17145710]
- IKBKG (NF-kappa-B essential modulator) activates NFKBIA [BioGRID, Cui2007, HINT, HPRD, InnateDB, IntAct, Macrophage, NetPath, PhosphoSite, REACH, SPIKE, Sparser, Wang, iPTMnet, phosphoELM; PMID 11064457, 11830587, 14743216, 15670770, 15749833, 15870263, 16126728, 16319058, 16603398, 16818647, 17363973, 18519641, 18617513, 18957422, 19959994, 21217772, 21811235, 21896478, 23732909, 26496610, 26865630, 32246052, 24369075, 10195894, 10329646, 10602462, 10723801, 10880512, 11087742, 12514169, 15145317, 15371334, 15836773, 16153868, 16177806, 16493424, 16965765, 17468758, 17706453, 17965022, 7739562, 7796813, 7862124, 7878466, 8657102, 18207244, 22435544, 17145710]
- BTRC (F-box/WD repeat-containing protein 1A) inhibits NFKBIA [ACSN, BioGRID, HINT, HPRD, InnateDB, LMPID, Lit-BM-17, Macrophage, NCI-PID, NRF2ome, NetPath, SPIKE, Wang; PMID 10066435, 9859996, 17319651, 10075690, 10644755, 10713156, 11027288, 11158290, 12482991, 19053519, 19933270, 20353940, 20638939, 20851351, 24464578, 24912152, 27001857, 32051583, 9990852, 9990853, 10437795, 11850407, 10230406, 10497169, 20558726, 20797629, 22022389, 22388891, 22590978, 25190485, 25900982, 10072378, 10338206, 16189514]
- IKBKE (Inhibitor of nuclear factor kappa-B kinase subunit epsilon) inhibits (majority of sources) or activates NFKBIA [BEL-Large-Corpus, HINT, HPRD, InnateDB, PhosphoPoint, PhosphoSite, REACH, RLIMS-P, SIGNOR, SPIKE, Sparser, Wang, dbPTM, iPTMnet, phosphoELM; PMID 10421793, 16888014, 19380580, 20449947, 10398585, 10783893, 12138192, 12403772, 16007147, 7796813, 8601309, 8657102, 9721103, 10740266, 10882136, 11312120, 11815618, 15939554, 16199137, 18794072, 25133483, 20717897, 21171089, 21872579, 10329681]
- CSNK2A1 (Casein kinase II subunit alpha) inhibits (majority of sources) or activates NFKBIA [HPRD, HPRD-phos, InnateDB, KEGG, PhosphoNetworks, PhosphoPoint, PhosphoSite, RLIMS-P, SIGNOR, Wang, iPTMnet, phosphoELM; PMID 10398585, 8622692, 10421793, 10723127, 10783893, 12138192, 12167702, 12403772, 16007147, 7796813, 8601309, 8657102, 8668171, 9214631, 9721103, 11673497, 8657113]
- CSNK2A2 (Casein kinase II subunit alpha') inhibits NFKBIA [HPRD, Macrophage, NetworKIN, PhosphoPoint, PhosphoSite, Wang, phosphoELM; PMID 10398585, 10421793, 10723127, 10783893, 12138192, 12403772, 16007147, 17570479, 7796813, 8601309, 8622692, 8657102, 9214631, 9721103, 14580335, 16410802, 9724653]
- FBXW11 (F-box/WD repeat-containing protein 11) inhibits NFKBIA [ACSN, CancerCellMap, HINT, HPRD, InnateDB, IntAct, NRF2ome, NetPath, SIGNOR, SPIKE, Wang; PMID 10066435, 9859996, 10644755, 10230406, 12165731, 12482991, 14743216, 17698585, 18723677, 24912152, 27565346, 33961781, 36608670, 7479976, 9990853, 16189514]
- TBK1 (Serine/threonine-protein kinase TBK1) inhibits (majority of sources) or activates NFKBIA [CancerCellMap, HINT, HPRD, HPRD-phos, InnateDB, PhosphoPoint, PhosphoSite, SIGNOR, Wang, iPTMnet, phosphoELM; PMID 10783893, 10990461, 19380580, 20449947, 8601309, 9721103, 10398585, 10421793, 12138192, 12403772, 16007147, 7796813, 8657102, 11815618]
- MAP3K14 (Mitogen-activated protein kinase kinase kinase 14) acts on NFKBIA [HPRD, PhosphoSite, iPTMnet, phosphoELM; PMID 10398585, 10421793, 10723127, 10783893, 12138192, 12403772, 16007147, 7796813, 8601309, 8657102, 9214631, 9721103, 9707608]
- SRC (Proto-oncogene tyrosine-protein kinase Src) inhibits (majority of sources) or activates NFKBIA [CancerCellMap, HINT, HPRD, HPRD-phos, InnateDB, Li2012, NCI-PID, NetPath, PhosphoPoint, PhosphoSite, REACH, RLIMS-P, SIGNOR, SPIKE, Sparser, Wang, iPTMnet, phosphoELM; PMID 9792645, 12429743, 33961781, 8797825, 12432072, 14991073, 18675321, 21459462, 24101387, 24216290, 24637265, 25671697, 34459125]
- RIPK2 (Receptor-interacting serine/threonine-protein kinase 2) acts on NFKBIA [Macrophage; PMID 10195894, 10329646, 10880512, 11087742, 12514169, 16493424, 17965022, 7739562, 7796813, 7862124, 7878466, 8657102]
- EIF2AK2 (Interferon-induced, double-stranded RNA-activated protein kinase) inhibits NFKBIA [HPRD, HPRD-phos, PhosphoNetworks, PhosphoPoint, PhosphoSite, RLIMS-P, SIGNOR, iPTMnet, phosphoELM; PMID 10723127, 8601309, 9214631, 9721103, 10398585, 12138192, 12403772, 16007147, 7796813, 8657102]
- HSPB1 (Heat shock protein beta-1) inhibits NFKBIA [CancerCellMap, HINT, HPRD, InnateDB, NetPath, SPIKE, Wang; PMID 12897149, 19331697, 10694513, 14761954, 16439988, 18266962, 19011223, 19324872, 9047237, 9169414]
- MAP3K7 (Mitogen-activated protein kinase kinase kinase 7) acts on NFKBIA [Macrophage; PMID 10195894, 11087742, 12514169, 16493424, 17965022, 7739562, 7796813, 7862124, 7878466, 8657102]
- NOD2 (Nucleotide-binding oligomerization domain-containing protein 2) acts on NFKBIA [Macrophage; PMID 10195894, 11087742, 12514169, 16493424, 17965022, 7739562, 7796813, 7862124, 7878466, 8657102]
- TRAF6 (TNF receptor-associated factor 6) activates NFKBIA [Macrophage, Wang; PMID 10195894, 11087742, 12514169, 16493424, 17965022, 7739562, 7796813, 7862124, 7878466, 8657102]
- NOD1 (Nucleotide-binding oligomerization domain-containing protein 1) acts on NFKBIA [Macrophage; PMID 10195894, 10329646, 10880512, 16493424, 7739562, 7796813, 7862124, 7878466, 8657102]
- TNF (Tumor necrosis factor) inhibits NFKBIA [REACH, Sparser, Wang; PMID 20460401, 24083678, 24349153, 24386331, 25215581, 25888769, 29088783, 29748881, 9363938]
- SKP1 (S-phase kinase-associated protein 1) activates (majority of sources) or inhibits NFKBIA [ACSN, CancerCellMap, HINT, HPRD, InnateDB, KEGG-MEDICUS, NetPath, SPIKE, Wang; PMID 10066435, 9859996, 14743216, 10230406, 24912152, 9990852, 9990853, 17145710]
- UBE2N (Ubiquitin-conjugating enzyme E2 N) acts on NFKBIA [Macrophage; PMID 11087742, 12514169, 17965022, 7739562, 7796813, 7862124, 7878466, 8657102]
- CUL1 (Cullin-1) inhibits NFKBIA [ACSN, CancerCellMap, HINT, HPRD, InnateDB, NetPath, SPIKE, Wang; PMID 10066435, 9859996, 14743216, 17914462, 10713156, 9990852, 17145710]
- LCK (Tyrosine-protein kinase Lck) inhibits (majority of sources) or activates NFKBIA [HPRD, HPRD-phos, NCI-PID, NetworKIN, PhosphoNetworks, PhosphoPoint, PhosphoSite, SIGNOR, Wang, iPTMnet, phosphoELM; PMID 12429743, 8797825, 9792645, 12432072, 17570479, 14534291]
- NFKBIB (NF-kappa-B inhibitor beta) acts on NFKBIA [CancerCellMap, HINT, HPRD, NetPath, REACH, SPIKE, Wang; PMID 14743216, 22081069, 33961781, 14636585, 9529147, 17145710]
- CSNK2B (Casein kinase II subunit beta) inhibits NFKBIA [HINT, InnateDB, Macrophage, Wang; PMID 10398585, 10764587, 14580335, 16410802, 9724653]
- MAPK14 (Mitogen-activated protein kinase 14) inhibits NFKBIA [Macrophage, NCI-PID, Wang; PMID 14580335, 16410802, 9724653, 8622692, 8668171]
- RPS6KA3 (Ribosomal protein S6 kinase alpha-3) inhibits NFKBIA [HPRD, NetworKIN, PhosphoSite, REACH, SIGNOR, Sparser, iPTMnet, phosphoELM; PMID 17570479, 20385620, 23936765, 26253302, 28314444]
- UBE2E3 (Ubiquitin-conjugating enzyme E2 E3) activates NFKBIA [HINT, HPRD, InnateDB, SIGNOR, SPIKE; PMID 10582246, 9409737, 9734360, 10187858, 16713569]
- ARRB1 (Beta-arrestin-1) activates NFKBIA [Cui2007, HINT, HPRD, InnateDB, Lit-BM-17, SPIKE, Wang; PMID 15125834, 15173580, 19879840, 16189514]
- MAP3K1 (Mitogen-activated protein kinase kinase kinase 1) activates NFKBIA [BEL-Large-Corpus, REACH, Sparser, Wang; PMID 16681998, 9008162, 9363938, 9689078]
- MAVS (Mitochondrial antiviral-signaling protein) acts on NFKBIA [Macrophage; PMID 16153868, 16177806, 17468758, 17706453]
- PTPN13 (Tyrosine-protein phosphatase non-receptor type 13) activates (majority of sources) or inhibits NFKBIA [BioGRID, DEPOD, HINT, HPRD, InnateDB, SIGNOR, SPIKE, Wang; PMID 9882613, 11106428, 14743216, 17145710]
- RIGI (Antiviral innate immune response receptor RIG-I) acts on NFKBIA [Macrophage; PMID 16153868, 16177806, 17468758, 17706453]
- SYK (Tyrosine-protein kinase SYK) activates NFKBIA [NCI-PID, REACH, Sparser, Wang, iPTMnet; PMID 12711606, 19014652, 21459462, 21674813]
- ABL1 (Tyrosine-protein kinase ABL1) activates NFKBIA [PhosphoSite, SPIKE, iPTMnet, phosphoELM; PMID 14757045, 12167702, 20841568]
- BTK (Tyrosine-protein kinase BTK) activates NFKBIA [PhosphoNetworks, PhosphoSite, REACH, Wang; PMID 12167702, 12909638, 30887112]
- CDC34 (Ubiquitin-conjugating enzyme E2 R1) inhibits NFKBIA [CancerCellMap, HINT, HPRD, InnateDB, SPIKE, Wang; PMID 10329681, 20347421, 10437795]
- NKIRAS1 (NF-kappa-B inhibitor-interacting Ras-like protein 1) activates NFKBIA [CancerCellMap, HPRD, MPPI, NetPath, Reactome, SPIKE, Wang; PMID 10657303, 12672800, 18434448]
- RBX1 (E3 ubiquitin-protein ligase RBX1) inhibits NFKBIA [ACSN, NRF2ome; PMID 10066435, 9859996, 10230406]
- AKT1 (RAC-alpha serine/threonine-protein kinase) acts on NFKBIA [Macrophage; PMID 11254732, 11714830]
- AURKA (Aurora kinase A) inhibits NFKBIA [NCI-PID, PhosphoSite, REACH, SIGNOR, Wang, iPTMnet; PMID 17308110, 23993973]
- AURKC (Aurora kinase C) activates NFKBIA [PhosphoSite, REACH, RLIMS-P, SIGNOR, Sparser; PMID 29050234, 34030642]
- CASP3 (Caspase-3) activates NFKBIA [InnateDB, REACH, SIGNOR; PMID 9367996, 29752472]
- CHUK+IKBKB+IKBKG complex inhibits (majority of sources) or activates NFKBIA [KEGG-MEDICUS, SIGNOR; PMID 21232017, 9346241]
- GRK2 (G protein-coupled receptor kinase 2) acts on NFKBIA [DIP, RLIMS-P; PMID 19008357, 19796012]
- GRK5 (G protein-coupled receptor kinase 5) acts on NFKBIA [DIP, REACH, iPTMnet; PMID 19008357, 22095977]
- MAP3K2 (Mitogen-activated protein kinase kinase kinase 2) activates NFKBIA [CancerCellMap, HPRD, NetPath, PhosphoPoint, Wang; PMID 10085062, 14636585]
- MAP3K3 (Mitogen-activated protein kinase kinase kinase 3) activates NFKBIA [CancerCellMap, HPRD, NetPath, PhosphoPoint, Wang; PMID 10085062, 14636585]
- NKIRAS2 (NF-kappa-B inhibitor-interacting Ras-like protein 2) acts on NFKBIA [CancerCellMap, HPRD, MPPI, NetPath, Reactome, SPIKE, Wang; PMID 10657303, 12672800]
- PBK (Lymphokine-activated killer T-cell-originated protein kinase) acts on NFKBIA [REACH, RLIMS-P, Sparser, iPTMnet; PMID 23250755, 24440499]
- PRKCZ (Protein kinase C zeta type) inhibits NFKBIA [InnateDB, Wang; PMID 10764587, 12893839]
- SIRT1 (NAD-dependent protein deacetylase sirtuin-1) activates (majority of sources) or inhibits NFKBIA [SPIKE; PMID 15152190, 19408108]
- TNFSF11 (Tumor necrosis factor ligand superfamily member 11) acts on NFKBIA [HPRD, REACH; PMID 10635328, 31300317]
- UBE2D2 (Ubiquitin-conjugating enzyme E2 D2) inhibits NFKBIA [CancerCellMap, HINT, HPRD, InnateDB, SPIKE, Wang; PMID 10329681, 32051583]
- UBE2D3 (Ubiquitin-conjugating enzyme E2 D3) inhibits NFKBIA [BioGRID, CancerCellMap, HINT, HPRD, InnateDB, SPIKE, Wang; PMID 10329681, 20347421]
- ATM (Serine-protein kinase ATM) activates NFKBIA [Macrophage, Wang; PMID 16965765]
- CAPN3 (Calpain-3) inhibits NFKBIA [CancerCellMap, SPIKE; PMID 9873017]
- CASP3 complex activates NFKBIA [SIGNOR; PMID 9367996]
- CSNK2A1+CSNK2B complex inhibits NFKBIA [SPIKE; PMID 15818404]
- DNAJA3 (DnaJ homolog subfamily A member 3, mitochondrial) inhibits NFKBIA [InnateDB, Wang; PMID 15601829]
- ERC1 (ELKS/Rab6-interacting/CAST family member 1) activates NFKBIA [SPIKE, Wang; PMID 16189514]
- G3BP2 (Ras GTPase-activating protein-binding protein 2) inhibits NFKBIA [CancerCellMap, HPRD, NetPath, SIGNOR; PMID 10969074]
- GRK6 (G protein-coupled receptor kinase 6) acts on NFKBIA [RLIMS-P, iPTMnet; PMID 25881508]
- JAK2 (Tyrosine-protein kinase JAK2) activates NFKBIA [HPRD, PhosphoPoint, Wang; PMID 11493922]
- MAPK15 (Mitogen-activated protein kinase 15) acts on NFKBIA [PhosphoSite, REACH, RLIMS-P, Sparser; PMID 28467781]
- NFE2L2 (Nuclear factor erythroid 2-related factor 2) acts on NFKBIA [NRF2ome; PMID 16246346]
- NOS1 (Nitric oxide synthase 1) inhibits NFKBIA [SPIKE; PMID 17910475]
- PRKACA (cAMP-dependent protein kinase catalytic subunit alpha) activates NFKBIA [KEGG, NetPath; PMID 15637292]
- PRKCI (Protein kinase C iota type) acts on NFKBIA [HPRD, PhosphoPoint; PMID 10848576]
- PRKDC+XRCC6 complex activates NFKBIA [SPIKE; PMID 21872579]
- PTPN1 (Tyrosine-protein phosphatase non-receptor type 1) inhibits NFKBIA [DEPOD, HPRD, SIGNOR, SPIKE; PMID 8940099]
- RHOA (Transforming protein RhoA) inhibits NFKBIA [Cui2007, REACH, Wang; PMID 14741690]
- RNF7 (RING-box protein 2) inhibits NFKBIA [SIGNOR; PMID 23136067]
- RPS6KA2 (Ribosomal protein S6 kinase alpha-2) inhibits NFKBIA [SIGNOR, iPTMnet; PMID 20385620]
- TCL1A (T-cell leukemia/lymphoma protein 1A) inhibits NFKBIA [HuRI, SPIKE; PMID 19668332]
- TYR (Tyrosinase) acts on NFKBIA [dbPTM; PMID 8797825]
- Signalling regulators without a cited paper, each acts on NFKBIA: A0A173G4P4 [iPTMnet]; AURKB [PhosphoSite]; SGK1 [HPRD, PhosphoSite, iPTMnet, phosphoELM]
- Signalling regulators without a cited paper, each activates NFKBIA: ARHGEF7, PRKCB, TRAF2 [Cui2007, Wang]; ATR, C4BPA, EPO, EPOR, HNF1A, IL12B, IL12RB1, IL23A, IL23R, NR0B2, NR1H3, NR2F1, PRKCA, RXRA, TRAF1, TREX1, TYK2 [Wang]; BTRC+CUL1+RBX1+SKP1+UBE2D2, CUL1+FBXW11+RBX1+SKP1+UBE2D2 [KEGG-MEDICUS]; INSR [HPRD, PhosphoSite, Wang, iPTMnet, phosphoELM]
- Signalling regulators without a cited paper, each inhibits NFKBIA: FBXL5, FBXO15, FBXO31, FBXO6, JUN, LPAR1, LPAR2, LPAR3, MAPK1, MAPK3, PEBP1, PRKCD, SP1, STAT5A, STAT5B, TDP2, TNFAIP3, TNFRSF1A [Wang]; PPARA [Cui2007, Wang]
- NFKB1 complex induces transcription of NFKBIA [ExTRI, IntAct, TRRUST; PMID 10454561, 11060311, 11310828, 11744993, 11786414, 11981037, 12700242, 12885753, 12920522, 14715080, 15499023, 15735738, 16207380, 16407234, 16829531, 17709515, 17876798, 18204072, 20378831, 20563630, 20696914, 20700770, 22393156, 22723832, 23054188, 23422506, 24083678, 25759022, 7532282, 7739549, 8334993, 8702657, 9250151]
- NFKB1+NFKB2 complex induces transcription of NFKBIA [ExTRI, IntAct, TRRUST; PMID 10454561, 11060311, 11310828, 11744993, 11786414, 11981037, 12700242, 12885753, 12920522, 14715080, 15499023, 15735738, 16207380, 16407234, 16829531, 17709515, 17876798, 18204072, 20378831, 20563630, 20696914, 20700770, 22393156, 22723832, 23054188, 23422506, 24083678, 25759022, 7532282, 7739549, 8334993, 8702657, 9250151]
- NFKB1+REL complex induces transcription of NFKBIA [ExTRI, IntAct, TRRUST; PMID 10454561, 11060311, 11310828, 11744993, 11786414, 11981037, 12700242, 12885753, 12920522, 14715080, 15499023, 15735738, 16207380, 16407234, 16829531, 17709515, 17876798, 18204072, 20378831, 20563630, 20696914, 20700770, 22393156, 22723832, 23054188, 23422506, 24083678, 25759022, 7532282, 7739549, 8334993, 8702657, 9250151]
- NFKB1+RELA complex induces transcription of NFKBIA [ExTRI, IntAct, TRRUST; PMID 10454561, 11060311, 11310828, 11744993, 11786414, 11981037, 12700242, 12885753, 12920522, 14715080, 15499023, 15735738, 16207380, 16407234, 16829531, 17709515, 17876798, 18204072, 20378831, 20563630, 20696914, 20700770, 22393156, 22723832, 23054188, 23422506, 24083678, 25759022, 7532282, 7739549, 8334993, 8702657, 9250151]
- NFKB1+RELB complex induces transcription of NFKBIA [ExTRI, IntAct, TRRUST; PMID 10454561, 11060311, 11310828, 11744993, 11786414, 11981037, 12700242, 12885753, 12920522, 14715080, 15499023, 15735738, 16207380, 16407234, 16829531, 17709515, 17876798, 18204072, 20378831, 20563630, 20696914, 20700770, 22393156, 22723832, 23054188, 23422506, 24083678, 25759022, 7532282, 7739549, 8334993, 8702657, 9250151]
- NFKB2 complex induces transcription of NFKBIA [ExTRI, IntAct, TRRUST; PMID 10454561, 11060311, 11310828, 11744993, 11786414, 11981037, 12700242, 12885753, 12920522, 14715080, 15499023, 15735738, 16207380, 16407234, 16829531, 17709515, 17876798, 18204072, 20378831, 20563630, 20696914, 20700770, 22393156, 22723832, 23054188, 23422506, 24083678, 25759022, 7532282, 7739549, 8334993, 8702657, 9250151]
- NFKB2+REL complex induces transcription of NFKBIA [ExTRI, IntAct, TRRUST; PMID 10454561, 11060311, 11310828, 11744993, 11786414, 11981037, 12700242, 12885753, 12920522, 14715080, 15499023, 15735738, 16207380, 16407234, 16829531, 17709515, 17876798, 18204072, 20378831, 20563630, 20696914, 20700770, 22393156, 22723832, 23054188, 23422506, 24083678, 25759022, 7532282, 7739549, 8334993, 8702657, 9250151]
- NFKB2+RELA complex induces transcription of NFKBIA [ExTRI, IntAct, TRRUST; PMID 10454561, 11060311, 11310828, 11744993, 11786414, 11981037, 12700242, 12885753, 12920522, 14715080, 15499023, 15735738, 16207380, 16407234, 16829531, 17709515, 17876798, 18204072, 20378831, 20563630, 20696914, 20700770, 22393156, 22723832, 23054188, 23422506, 24083678, 25759022, 7532282, 7739549, 8334993, 8702657, 9250151]
- NFKB2+RELB complex induces transcription of NFKBIA [ExTRI, IntAct, TRRUST; PMID 10454561, 11060311, 11310828, 11744993, 11786414, 11981037, 12700242, 12885753, 12920522, 14715080, 15499023, 15735738, 16207380, 16407234, 16829531, 17709515, 17876798, 18204072, 20378831, 20563630, 20696914, 20700770, 22393156, 22723832, 23054188, 23422506, 24083678, 25759022, 7532282, 7739549, 8334993, 8702657, 9250151]
- REL complex induces transcription of NFKBIA [ExTRI, IntAct, TRRUST; PMID 10454561, 11060311, 11310828, 11744993, 11786414, 11981037, 12700242, 12885753, 12920522, 14715080, 15499023, 15735738, 16207380, 16407234, 16829531, 17709515, 17876798, 18204072, 20378831, 20563630, 20696914, 20700770, 22393156, 22723832, 23054188, 23422506, 24083678, 25759022, 7532282, 7739549, 8334993, 8702657, 9250151]
- RELA complex induces transcription of NFKBIA [ExTRI, IntAct, TRRUST; PMID 10454561, 11060311, 11310828, 11744993, 11786414, 11981037, 12700242, 12885753, 12920522, 14715080, 15499023, 15735738, 16207380, 16407234, 16829531, 17709515, 17876798, 18204072, 20378831, 20563630, 20696914, 20700770, 22393156, 22723832, 23054188, 23422506, 24083678, 25759022, 7532282, 7739549, 8334993, 8702657, 9250151]
- RELA+RELB complex induces transcription of NFKBIA [ExTRI, IntAct, TRRUST; PMID 10454561, 11060311, 11310828, 11744993, 11786414, 11981037, 12700242, 12885753, 12920522, 14715080, 15499023, 15735738, 16207380, 16407234, 16829531, 17709515, 17876798, 18204072, 20378831, 20563630, 20696914, 20700770, 22393156, 22723832, 23054188, 23422506, 24083678, 25759022, 7532282, 7739549, 8334993, 8702657, 9250151]
- RELB complex induces transcription of NFKBIA [ExTRI, IntAct, TRRUST; PMID 10454561, 11060311, 11310828, 11744993, 11786414, 11981037, 12700242, 12885753, 12920522, 14715080, 15499023, 15735738, 16207380, 16407234, 16829531, 17709515, 17876798, 18204072, 20378831, 20563630, 20696914, 20700770, 22393156, 22723832, 23054188, 23422506, 24083678, 25759022, 7532282, 7739549, 8334993, 8702657, 9250151]
- REL+RELA complex induces transcription of NFKBIA [ExTRI, IntAct, TRRUST; PMID 10454561, 11060311, 11310828, 11744993, 11786414, 11981037, 12700242, 12885753, 12920522, 14715080, 15499023, 15735738, 16207380, 16407234, 16829531, 17709515, 17876798, 18204072, 20378831, 20563630, 20696914, 20700770, 22393156, 22723832, 23054188, 23422506, 24083678, 25759022, 7532282, 7739549, 8334993, 8702657, 9250151]
- REL+RELB complex induces transcription of NFKBIA [ExTRI, IntAct, TRRUST; PMID 10454561, 11060311, 11310828, 11744993, 11786414, 11981037, 12700242, 12885753, 12920522, 14715080, 15499023, 15735738, 16207380, 16407234, 16829531, 17709515, 17876798, 18204072, 20378831, 20563630, 20696914, 20700770, 22393156, 22723832, 23054188, 23422506, 24083678, 25759022, 7532282, 7739549, 8334993, 8702657, 9250151]
- RELA (Transcription factor p65) activates (majority of sources) or inhibits NFKBIA [ARACNe-GTEx, ExTRI, FANTOM4, HOCOMOCO, IntAct, JASPAR, KEGG, ReMap, RegNetwork, TRED, TRRUST, DoRothEA confidence A; PMID 11060311, 11744993, 12859951, 12885753, 15499023, 17876798, 18204072, 18981184, 22723832, 23422506, 23450368, 24083678, 25759022, 7775482, 9250151]
- NFKB1 (Nuclear factor NF-kappa-B p105 subunit) activates (majority of sources) or inhibits NFKBIA [ENCODE-proximal, ExTRI, FANTOM4, IntAct, KEGG, RegNetwork, TRED, TRRUST, DoRothEA confidence A; PMID 10454561, 11060311, 11744993, 12885753, 15499023, 17709515, 17876798, 7775482, 9250151]
- PPARA (Peroxisome proliferator-activated receptor alpha) induces transcription of NFKBIA [ExTRI, GEREDB, NTNU.Curated, RegNetwork, TRED, TRRUST, DoRothEA confidence A; PMID 10980195, 11981037, 12393563, 14713228, 14976045, 19438714]
- NR3C1 (Glucocorticoid receptor) induces transcription of NFKBIA [ENCODE-proximal, ExTRI, NTNU.Curated, SIGNOR; PMID 11694573, 12361720, 15879558, 7569975]
- REL (Proto-oncogene c-Rel) induces transcription of NFKBIA [ExTRI, FANTOM4, RegNetwork, TRED, DoRothEA confidence A; PMID 16289774, 7636983, 8700518, 8262046]
- RBPJ (Recombining binding protein suppressor of hairless) induces transcription of NFKBIA [ExTRI, TFactS; PMID 12700242, 16763620]
- CTNNB1 (Catenin beta-1) represses transcription of NFKBIA [TFactS; PMID 16959035]
- FOXP3 (Forkhead box protein P3) regulates transcription of NFKBIA [HTRIdb; PMID 20554955]
- PARP10 (Protein mono-ADP-ribosyltransferase PARP10) represses transcription of NFKBIA [GOA; PMID 23575687]
- PGR (Progesterone receptor) induces transcription of NFKBIA [ExTRI, NTNU.Curated; PMID 12361720]
- ZBTB20 (Zinc finger and BTB domain-containing protein 20) represses transcription of NFKBIA [SIGNOR; PMID 23776228]
- hsa-miR-126 targets the mRNA of NFKBIA [miRTarBase; PMID 23285182]
- hsa-miR-196a-5p targets the mRNA of NFKBIA [miRTarBase; PMID 35655924]
- hsa-miR-30e-3p targets the mRNA of NFKBIA [miRTarBase; PMID 22156201]
- Sumoylation at Lys21 by UBE2E3 [SIGNOR; PMID 10582246]
- Ubiquitination at Lys21 by FBXW11 [SIGNOR; PMID 7479976, 9990853]
- Ubiquitination at Lys22 by FBXW11 [SIGNOR; PMID 7479976, 9990853]
- Phosphorylation at Ser32 by IKBKB [BEL-Large-Corpus, HPRD, KEA, PhosphoSite, REACH, Reactome, SIGNOR, Sparser, phosphoELM; PMID 10723127, 16319058, 8601309, 9214631, 9721103, 10398585, 12138192, 12403772, 16007147, 7796813, 8657102, 10882136, 11815618, 11858955, 11923072, 14751757, 15210742, 17322026, 17615396, 17693123, 18657515, 20001801, 21490922, 22579987, 22953243, 23328071, 23707515, 23970940, 24386391, 24586253, 24911653, 25082354, 25133483, 25753787, 27682876, 28086098, 28107677, 29139553, 33348917, 33375283, 33838472, 9346241, 9632633, 9689078]; CHUK [HPRD, KEA, PhosphoSite, REACH, RLIMS-P, SIGNOR, Sparser, dbPTM, phosphoELM; PMID 10398585, 10421793, 10723127, 12138192, 12403772, 16007147, 7796813, 8601309, 8657102, 9214631, 9721103, 10882136, 11858955, 11923072, 14751757, 15210742, 15939554, 18794072, 20484017, 21490922, 22953243, 23970940, 25133483, 26930276, 27682876, 28107677, 32457070, 33348917, 9244310, 9346241, 9509763, 9632633, 10329681]; IKBKE [HPRD, KEA, PhosphoSite, REACH, RLIMS-P, SIGNOR, Sparser, dbPTM, phosphoELM; PMID 10398585, 10421793, 10723127, 12138192, 12403772, 16007147, 7796813, 8601309, 8657102, 9214631, 9721103, 10882136, 11858955, 11923072, 14751757, 15210742, 15939554, 18794072, 20484017, 21490922, 22953243, 23970940, 25133483, 26930276, 27682876, 28107677, 32457070, 33348917, 9244310, 9346241, 9509763, 9632633, 10329681]; RPS6KA1 [HPRD, KEA, PhosphoSite, REACH, RLIMS-P, SIGNOR, Sparser, phosphoELM; PMID 10723127, 8601309, 9214631, 9721103, 10398585, 12138192, 12403772, 16007147, 7796813, 8657102, 10411321, 10882136, 11152962]; CSNK2A1 [HPRD, KEA, PhosphoSite, RLIMS-P, SIGNOR, phosphoELM; PMID 10398585, 10723127, 12138192, 12403772, 16007147, 7796813, 8601309, 8657102, 9214631, 9721103]; EIF2AK2 [HPRD, KEA, PhosphoSite, RLIMS-P, SIGNOR, phosphoELM; PMID 10723127, 8601309, 9214631, 9721103, 10398585, 12138192, 12403772, 16007147, 7796813, 8657102]; MAP3K14 [HPRD, KEA, PhosphoSite, phosphoELM; PMID 10398585, 10723127, 12138192, 12403772, 16007147, 7796813, 8601309, 8657102, 9214631, 9721103]; CSNK2A2 [HPRD, KEA, PhosphoSite, phosphoELM; PMID 10398585, 10723127, 12138192, 12403772, 16007147, 7796813, 8601309, 8657102, 9214631, 9721103]; RPS6KA3 [HPRD, KEA, PhosphoSite, REACH, SIGNOR, Sparser, phosphoELM; PMID 17570479, 20385620, 23936765, 26253302, 28314444]; IKBKG [HPRD, KEA, PhosphoSite, REACH, SIGNOR, Sparser, phosphoELM; PMID 16319058, 18207244, 22435544, 9346241]; AURKA [NCI-PID, PhosphoSite, REACH, SIGNOR; PMID 17308110, 23993973]; AURKC [PhosphoSite, REACH, RLIMS-P, SIGNOR, Sparser; PMID 29050234, 34030642]; RPS6KA2 [SIGNOR; PMID 20385620]; MAPK15 [PhosphoSite, REACH, Sparser; PMID 28467781]; TBK1 [HPRD, PhosphoSite, phosphoELM]; SGK1 [HPRD, PhosphoSite, phosphoELM]; AURKB [PhosphoSite]
- Phosphorylation at Ser36 by IKBKB [HPRD, KEA, NCI-PID, PhosphoSite, REACH, RLIMS-P, Reactome, SIGNOR, Sparser, phosphoELM; PMID 10398585, 10421793, 10783893, 12138192, 12403772, 16007147, 7796813, 8601309, 8657102, 9721103, 10527519, 10882136, 11356195, 11815618, 11858955, 11923072, 14751757, 18657515, 20001801, 23970940, 24386391, 24586253, 25082354, 25753787, 28086098, 29139553, 33348917, 33838472, 9271416, 9346241, 9346485, 9632633, 9689078]; CHUK [BEL-Large-Corpus, HPRD, KEA, PhosphoSite, REACH, RLIMS-P, SIGNOR, Sparser, dbPTM, phosphoELM; PMID 10398585, 10421793, 10783893, 12138192, 12403772, 16007147, 7796813, 8601309, 8657102, 9721103, 10882136, 11858955, 11923072, 14751757, 20484017, 23970940, 32457070, 33348917, 9244310, 9346241, 9509763, 9632633, 9689078, 10329681]; IKBKE [BEL-Large-Corpus, HPRD, KEA, PhosphoSite, REACH, RLIMS-P, SIGNOR, Sparser, phosphoELM; PMID 10398585, 10421793, 10783893, 12138192, 12403772, 16007147, 7796813, 8601309, 8657102, 9721103, 10740266, 10882136, 11312120, 11815618, 15939554, 16199137, 18794072, 25133483]; TBK1 [HPRD, KEA, PhosphoSite, SIGNOR, phosphoELM; PMID 10783893, 8601309, 9721103, 10398585, 10421793, 12138192, 12403772, 16007147, 7796813, 8657102, 11815618]; CSNK2A1 [HPRD, KEA, PhosphoNetworks, PhosphoSite, SIGNOR, phosphoELM; PMID 10398585, 10421793, 10783893, 12138192, 12403772, 16007147, 7796813, 8601309, 8657102, 9721103]; MAP3K14 [HPRD, KEA, PhosphoSite, phosphoELM; PMID 10398585, 10421793, 10783893, 12138192, 12403772, 16007147, 7796813, 8601309, 8657102, 9721103]; CSNK2A2 [HPRD, KEA, PhosphoSite, phosphoELM; PMID 10398585, 10421793, 10783893, 12138192, 12403772, 16007147, 7796813, 8601309, 8657102, 9721103]; IKBKG [REACH, SIGNOR, Sparser; PMID 22435544, 9346241]; MAPK15 [PhosphoSite, REACH, RLIMS-P, Sparser; PMID 28467781]
- Dephosphorylation at Tyr42 by PTPN13 [DEPOD, SIGNOR; PMID 11106428, 9882613]; PTPN1 [DEPOD, SIGNOR; PMID 8940099]
- Phosphorylation at Tyr42 by SRC [HPRD, KEA, Li2012, NCI-PID, PhosphoSite, REACH, RLIMS-P, SIGNOR, Sparser, phosphoELM; PMID 12429743, 8797825, 9792645, 12432072, 14991073, 18675321, 21459462, 24101387, 24216290, 24637265, 25671697, 34459125]; LCK [HPRD, KEA, NCI-PID, PhosphoNetworks, PhosphoSite, SIGNOR, phosphoELM; PMID 12429743, 8797825, 9792645, 12432072, 17570479, 14534291]; TYR [dbPTM; PMID 8797825]; PTPN1 [SIGNOR; PMID 8940099]; PTPN13 [SIGNOR; PMID 11106428]; INSR [HPRD, PhosphoSite, phosphoELM]
- Phosphorylation at Ser63 by AURKA [PhosphoSite]; AURKC [PhosphoSite]; AURKB [PhosphoSite]
- Phosphorylation at Ser262 by AURKA [PhosphoSite]; AURKC [PhosphoSite]; AURKB [PhosphoSite]
- Phosphorylation at Ser283 by CSNK2A1 [HPRD, KEA, PhosphoNetworks, PhosphoSite, RLIMS-P, SIGNOR, phosphoELM; PMID 8622692]; CSNK2A2 [HPRD, KEA, PhosphoSite, phosphoELM; PMID 8622692]
- Phosphorylation at Ser288 by CSNK2A1 [HPRD, KEA, PhosphoNetworks, PhosphoSite, SIGNOR, phosphoELM; PMID 8622692]
- Phosphorylation at Tyr289 by BTK [PhosphoSite, REACH; PMID 30887112]
- Phosphorylation at Thr291 by CSNK2A2 [HPRD, KEA, PhosphoSite, phosphoELM; PMID 10398585, 17570479, 8622692]; CSNK2A1 [HPRD, KEA, PhosphoNetworks, PhosphoSite, SIGNOR, phosphoELM; PMID 10398585, 8622692]
- Phosphorylation at Ser293 by CSNK2A1 [HPRD, KEA, PhosphoSite, RLIMS-P, SIGNOR, phosphoELM; PMID 8622692, 12167702, 8668171]
- Phosphorylation at Thr299 by CSNK2A1 [PhosphoNetworks, PhosphoSite]
- Phosphorylation at Tyr305 by ABL1 [KEA, PhosphoSite, phosphoELM; PMID 14757045]; BTK [PhosphoNetworks, PhosphoSite, REACH; PMID 30887112]
- Binding partners, no direction known: ARRB2 [HINT, HPRD, InnateDB; PMID 15125834, 15173580]; CAPN1 [HPRD, SPIKE; PMID 10521480, 16189514]; COMMD1 [BioGRID, CancerCellMap, HPRD, InnateDB, NetPath, SPIKE, Wang; PMID 14685242]; DYNLL1 [HPRD, Lit-BM-17; PMID 9372968]; ELP1 [CancerCellMap, HINT, HPRD, InnateDB, NetPath, SPIKE, Wang; PMID 14743216, 9751059, 17145710]; HDAC1 [HINT, HPRD, InnateDB; PMID 12972430, 15536134]; HIF1AN [HINT, IntAct; PMID 17003112, 26972000, 33961781]; MCM5 [CancerCellMap, HPRD, NetPath, SPIKE; PMID 14743216, 17145710]; MCM7 [CancerCellMap, HPRD, NetPath, SPIKE; PMID 14743216, 17145710]; MED19 [HPRD, SPIKE; PMID 16169070]; NCOR2 [CancerCellMap, HINT, HPRD, InnateDB, SPIKE, Wang; PMID 12589049, 15536134]; NFKB2 [CancerCellMap, HINT, HPRD, IntAct, Macrophage, NetPath, SPIKE; PMID 14743216, 33961781, 35271311, 15145317, 15371334, 17145710]; NFKBIA [CancerCellMap, HINT, HPRD, NetPath; PMID 10581242, 10655476, 11801607, 10066434, 16951195, 35918322, 10066435, 10657303, 10969074, 14636585, 14685242, 14743216, 16931600, 9426183, 9734360]; PIK3R1 [HPRD, Wang; PMID 9892650]; POLRMT [IntAct, SPIKE; PMID 14743216, 17145710]; POM121 [HPRD, HuRI, SPIKE; PMID 16189514, 16713569]; REL [CancerCellMap, HINT, HPRD, InnateDB, IntAct, Lit-BM-17, Macrophage, NetPath, SPIKE, Wang; PMID 14743216, 12820969, 16226509, 16888014, 26496610, 33961781, 8887627, 10706725, 25759022, 26186194, 15145317, 15371334, 17145710]; RELB [HINT, IntAct, SPIKE; PMID 12820969, 14743216, 19020113, 33961781, 17145710]; RPS3 [HINT, InnateDB, IntAct; PMID 18045535, 21399639, 24457201]; RWDD3 [HPRD, SPIKE; PMID 17956732]; SLC25A5 [HPRD, SPIKE; PMID 11287411, 14743216, 17145710]; SUMO1 [HPRD, InnateDB, NetPath, SPIKE, Wang; PMID 9734360, 10187858]; SUMO4 [BioGRID, HINT, HPRD, Lit-BM-17; PMID 19222990, 15247916]; TP53 [HINT, HPRD, Lit-BM-17, SPIKE; PMID 11799106, 15969767, 16713569]; UBB [Cui2007, DIP, Wang; PMID 17206147, 18723677, 24509793]; UBC [DIP, HINT, IntAct, SPIKE; PMID 17206147, 18723677, 24509793, 10066434, 10570937, 11950839, 17318178, 18539148, 19933270, 20347421]; UBE2D1 [BioGRID, HINT, InnateDB, Lit-BM-17; PMID 9362451, 9409737, 10437795]; UBE2I [BioGRID, HINT, Lit-BM-17; PMID 9734360, 23601649, 9409737]; VCP [BioGRID, HPRD, SPIKE; PMID 10930447, 9452483, 17145710]

Intercellular roles and location: intracellular
SIGNOR pathways: COVID-19 Causal Network; Inhibition of Apoptosis; Mitochondrial dynamics in T cell exhaustion; SARS-CoV STRESS GRANULES; T cell activation; Toll like receptors
NetPath pathways: Advanced glycation end-products (AGE/RAGE); B cell receptor (BCR); Brain-derived neurotrophic factor (BDNF); Corticotropin-releasing hormone (CRH); Gastrin; Ghrelin; Interleukin-1 (IL-1); Interleukin-4 (IL-4); Interleukin-5 (IL-5); Interleukin-6 (IL-6); Leptin; Oncostatin-M (OSM); Prolactin; Receptor activator of nuclear factor kappa-B ligand (RANKL); T Cell Receptor (TCR); TNF-related weak inducer of apoptosis (TWEAK); Thymic stromal lymphopoietin (TSLP); Thyroid-stimulating hormone (TSH); Transforming growth factor beta (TGF-beta) receptor; Tumor necrosis factor (TNF) alpha
SignaLink pathways: B-cell receptor; T-cell receptor